# probable transporter (PA1519)

Organism: Pseudomonas aeruginosa PAO1
Location: Cytoplasmic Membrane
General function: transmembrane transport, transport
Specific function: transporter activity